Pentose Phosphate Pathway (SMP0000031, PW000055)

Organism: Homo sapiens
Category: Metabolite Pathway / Metabolic

Description
The pentose phosphate pathway—also referred to in the literature as the phosphogluconate pathway, the hexose monophosphate shunt, or the pentose phosphate shunt—is involved in the generation of NADPH as well as pentose sugars. Of the total cytoplasmic NADPH used in biosynthetic reactions, a significant proportion of it is generated through the pentose phosphate pathway. Ribose 5-phosphate is also another essential product generated by this pathway which is employed in nucleotide synthesis. The pentose phosphate pathway is also involved in the digestive process as the products of nucleic acid catabolism can be metabolized through the pathway (pentose sugars are usually yielded in the breakdown) while the carbon backbones of dietary carbohydrates can be converted into glycolytic/gluconeogenic intermediates. The pentose phosphate pathway is interconnected to the glycolysis pathway through the shared use of three intermediates: glucose 6-phosphate, glyceraldehyde 3-phosphate, and fructose 6-phosphate. The pathway can be described as eight distinct reactions (see below) and is separated into an oxidative phase and a non-oxidative phase. Reactions 1-3 form the oxidative phase and generate NADPH and pentose 5-phosphate. Reactions 4-8 form the non-oxidative phase and converts pentose 5-phosphate into other pentose sugars such as ribose 5-phosphate, but generates no NADPH. The eight reactions are as follows: reaction 1 where glucose-6-phosphate 1-dehydrogenase converts glucose 6-phosphate into D-glucono-1,5-lactone 6-phosphate with NADPH formation; reaction 2 where 6-phosphogluconolactonase converts D-glucono-1,5-lactone 6-phosphate into 6-phospho-D-gluconate;reaction 3 where 6-phosophogluconate dehydrogenase converts 6-phospho-D-gluconate into ribulose 5-phosphate with NADPH formation; reaction 4 where ribulose-phosphate 3-epimerase converts ribulose 5-phosphate into xylulose 5-phosphate; reaction 5 where ribose-5-phosphate isomerase converts ribulose 5-phosphate into ribose 5-phosphate; reaction 6 where transketolase rearranges ribose 5-phosphate and xylulose 5-phosphate to form sedoheptulose 7-phosphate and glyceraldehyde 3-phosphate; reaction 7 where transaldolase rearranges of sedoheptulose 7-phosphate and glyceraldehyde 3-phosphate to form erythrose 4-phosphate and fructose 6-phosphate; and reaction 8 where transkelotase rearranges of xylulose 5-phosphate and erythrose 4-phosphate to form glyceraldehyde 3-phosphate and fructose-6-phosphate.

Reactions and transport
1. β-D-Glucose 6-phosphate + NADP => Gluconolactone + NADPH; catalyst: Glucose-6-phosphate 1-dehydrogenase (G6PD); EC 1.1.1.49; in Cytosol
2. Gluconolactone + Water => 6-Phosphogluconic acid; catalyst: 6-phosphogluconolactonase (PGLS); EC 3.1.1.31; in Cytosol
3. 6-Phosphogluconic acid + NADP => D-Ribulose 5-phosphate + Carbon dioxide + NADPH; catalyst: 6-phosphogluconate dehydrogenase, decarboxylating (PGD); EC 1.1.1.44; in Cytosol
4. D-Ribulose 5-phosphate => Xylulose 5-phosphate; catalyst: Ribulose-phosphate 3-epimerase (RPE); EC 5.1.3.1; in Cytosol
5. Xylulose 5-phosphate + D-Erythrose 4-phosphate <=> D-Glyceraldehyde 3-phosphate + Fructose 6-phosphate; catalyst: Transketolase (TKT); EC 2.2.1.1; in Cytosol
6. D-Glyceraldehyde 3-phosphate + Acetaldehyde <=> Deoxyribose 5-phosphate; catalyst: Putative deoxyribose-phosphate aldolase (DERA); EC 4.1.2.4; in Cytosol
7. Fructose 6-phosphate <=> Glucose 6-phosphate; catalyst: Glucose-6-phosphate isomerase (GPI); EC 5.3.1.9; in Cytosol
8. D-Erythrose 4-phosphate + Fructose 6-phosphate <=> D-Sedoheptulose 7-phosphate + D-Glyceraldehyde 3-phosphate; catalyst: Transaldolase (TALDO1); EC 2.2.1.2; in Cytosol
9. D-Sedoheptulose 7-phosphate + D-Glyceraldehyde 3-phosphate <=> Xylulose 5-phosphate + D-Ribose 5-phosphate; catalyst: Transketolase (TKT); EC 2.2.1.1; in Cytosol
10. Adenosine triphosphate + D-Ribose 5-phosphate <=> Adenosine monophosphate + Phosphoribosyl pyrophosphate; catalyst: Ribose-phosphate pyrophosphokinase 3 (PRPS1L1); EC 2.7.6.1; in Cytosol
11. Adenosine triphosphate + Fructose 6-phosphate => Adenosine diphosphate + Fructose 1,6-bisphosphate; catalyst: 6-phosphofructokinase, liver type (PFKL); EC 2.7.1.11; in Cytosol
12. Fructose 1,6-bisphosphate + Water => Phosphate + Fructose 6-phosphate; catalyst: Fructose-1,6-bisphosphatase 1 (FBP1); EC 3.1.3.11; in Cytosol
13. Fructose 1,6-bisphosphate <=> Dihydroxyacetone phosphate + D-Glyceraldehyde 3-phosphate; catalyst: Fructose-bisphosphate aldolase A (ALDOA); EC 4.1.2.13; in Cytosol
14. D-Ribulose 5-phosphate <=> D-Ribose 5-phosphate; catalyst: Ribose-5-phosphate isomerase (RPIA); EC 5.3.1.6; in Cytosol
15. Deoxyribose 1-phosphate + Adenosine triphosphate <=> Deoxyribose 5-phosphate + Adenosine diphosphate; catalyst: Ribokinase (RBKS); EC 2.7.1.15; in Cytosol
16. β-D-Glucose 6-phosphate <=> Glucose 6-phosphate; catalyst: Glucose-6-phosphate isomerase (GPI); EC 5.3.1.9; in Cytosol
17. Adenosine triphosphate + D-Ribose => Adenosine diphosphate + D-Ribose 5-phosphate; catalyst: Ribokinase (RBKS); EC 2.7.1.15; in Cytosol
18. Ribose 1-phosphate <=> D-Ribose 5-phosphate; catalyst: Phosphoglucomutase-1 (PGM1); EC 5.4.2.2; in Cytosol

Linked pathways
Histidine Metabolism (SMP0000044) via Phosphoribosyl pyrophosphate; Glycolysis (SMP0000040) via D-Glyceraldehyde 3-phosphate, Fructose 6-phosphate; Pyrimidine Metabolism (SMP0000046) via Phosphoribosyl pyrophosphate; Purine Metabolism (SMP0000050) via Phosphoribosyl pyrophosphate; Phenylalanine and Tyrosine Metabolism (SMP0000008) via D-Erythrose 4-phosphate; Vitamin B6 Metabolism (SMP0000017) via D-Erythrose 4-phosphate

Proteins
6-phosphogluconolactonase (PGLS, O95336); Glucose-6-phosphate 1-dehydrogenase (G6PD, P11413); Transaldolase (TALDO1, P37837); Fructose-1,6-bisphosphatase 1 (FBP1, P09467); Transketolase (TKT, P29401); Glucose-6-phosphate isomerase (GPI, P06744); Putative deoxyribose-phosphate aldolase (DERA, Q9Y315); Ribose-phosphate pyrophosphokinase 3 (PRPS1L1, P21108); 6-phosphofructokinase, liver type (PFKL, P17858); 6-phosphogluconate dehydrogenase, decarboxylating (PGD, P52209); Fructose-bisphosphate aldolase A (ALDOA, P04075); Ribose-5-phosphate isomerase (RPIA, P49247); Ribokinase (RBKS, Q9H477); Ribulose-phosphate 3-epimerase (RPE, Q96AT9); Phosphoglucomutase-1 (PGM1, P36871)

Metabolites
6-Phosphogluconic acid; Acetaldehyde; Adenosine diphosphate; Adenosine monophosphate; Adenosine triphosphate; Carbon dioxide; D-Erythrose 4-phosphate; D-Glyceraldehyde 3-phosphate; D-Ribose; D-Ribose 5-phosphate; D-Ribulose 5-phosphate; D-Sedoheptulose 7-phosphate; Deoxyribose 1-phosphate; Deoxyribose 5-phosphate; Dihydroxyacetone phosphate; Fructose 1,6-bisphosphate; Fructose 6-phosphate; Gluconolactone; Glucose 6-phosphate; NADP; NADPH; Phosphate; Phosphoribosyl pyrophosphate; Ribose 1-phosphate; Water; Xylulose 5-phosphate; β-D-Glucose 6-phosphate

References
PMID 25037503, PMID 3515319, PMID 2428611, PMID 2836867, PMID 10518023, PMID 15489334, PMID 19413330, PMID 7758956, PMID 21269460